menaquinol-6 biosynthesis (MetaCyc pathway; reactions matched in BKMS-react)

- demethylmenaquinone methyltransferase (EC 2.1.1.163) [Escherichia coli K-12 ubiE; Bacillus subtilis subsp. subtilis str. 168 menG]: S-adenosyl-L-methionine + demethylmenaquinol-6 = menaquinol-6 + S-adenosyl-L-homocysteine + H+
   note: natural substrates
   ids: MetaCyc RXN-9220
Gene names in square brackets are Swiss-Prot proteins with that EC number.